Organism: Escherichia coli K-12 MG1655
Source: CoryneRegNet 7

Repressed targets (80):
- hmp (b2552), nitric oxide dioxygenase: site AGAACCATTTA and ATGCATTTGAGATACATCA and AAGATGCAAAA, experimental (RegulonDB)
Operon starting at b2726
  - hypA (b2726), hydrogenase 3 Ni(2(+)) incorporation protein HypA: site AAGATGAATTT, experimental (RegulonDB)
  - fhlA (b2731), DNA-binding transcriptional activator FhlA: experimental (RegulonDB)
  - hypE (b2730), carbamoyl dehydratase HypE: experimental (RegulonDB)
  - hypD (b2729), Fe-(CN)2CO cofactor assembly scaffold protein HypD: experimental (RegulonDB)
  - hypC (b2728), hydrogenase maturation factor HypC: experimental (RegulonDB)
  - hypB (b2727), hydrogenase isoenzymes Ni(2(+)) incorporation protein HypB: experimental (RegulonDB)
Operon starting at b3784
  - rffM (b3794), UDP-N-acetyl-D-mannosaminuronic acid transferase: experimental (RegulonDB)
  - rfe (b3784), UDP-N-acetylglucosamine--undecaprenyl-phosphate N-acetylglucosaminephosphotransferase: site AATTTGCATAT, experimental (RegulonDB)
  - wzyE (b3793), enterobacterial common antigen polymerase: experimental (RegulonDB)
  - wecB (b3786), UDP-N-acetylglucosamine 2-epimerase: experimental (RegulonDB)
  - wzxE (b3792), lipid IIIECA flippase: experimental (RegulonDB)
  - rffH (b3789), glucose-1-phosphate thymidylyltransferase 2: experimental (RegulonDB)
  - rffG (b3788), dTDP-glucose 4,6-dehydratase 2: experimental (RegulonDB)
  - rffC (b3790), dTDP-4-amino-4,6-dideoxy-D-galactose acyltransferase: experimental (RegulonDB)
  - wecE (b3791), dTDP-4-dehydro-6-deoxy-D-glucose transaminase: experimental (RegulonDB)
  - rffT (b4481), TDP-N-acetylfucosamine:lipid II N-acetylfucosaminyltransferase: experimental (RegulonDB)
  - wzzE (b3785), enterobacterial common antigen polysaccharide co-polymerase: experimental (RegulonDB)
  - wecC (b3787), UDP-N-acetyl-D-mannosamine dehydrogenase: experimental (RegulonDB)
Operon starting at b1797
  - yeaR (b1797), DUF1971 domain-containing protein YeaR: site TTTGCATTTTAAATACCAT, experimental (RegulonDB)
  - yoaG (b1796), DUF1869 domain-containing protein YoaG: experimental (RegulonDB)
Operon starting at b0113
  - aceE (b0114), pyruvate dehydrogenase E1 component: site AAGATGTTGTA, experimental (RegulonDB)
  - aceF (b0115), pyruvate dehydrogenase E2 subunit: experimental (RegulonDB)
Operon starting at b1429
  - tehB (b1430), tellurite methyltransferase: experimental (RegulonDB)
  - tehA (b1429), tellurite resistance protein: site AATGCATTTCAAATATACT and AAAATGAGTAA, experimental (RegulonDB)
- cdd (b2143), cytidine/deoxycytidine deaminase: site TACATGATTAT, experimental (RegulonDB)
Operon starting at b4070
  - nrfB (b4071), periplasmic nitrite reductase penta-heme c-type cytochrome: experimental (RegulonDB)
  - nrfF (b4075), putative formate-dependent nitrite reductase complex subunit NrfF: experimental (RegulonDB)
  - nrfC (b4072), putative menaquinol-cytochrome c reductase 4Fe-4S subunit: experimental (RegulonDB)
  - nrfG (b4076), putative formate-dependent nitrite reductase complex subunit NrfG: experimental (RegulonDB)
  - nrfD (b4073), putative menaquinol-cytochrome c reductase subunit NrfD: experimental (RegulonDB)
  - nrfE (b4074), putative cytochrome c-type biogenesis protein NrfE: experimental (RegulonDB)
  - nrfA (b4070), cytochrome c552 nitrite reductase: site AACATGCAGTT and GTGGTATTTTACATGCACT, experimental (RegulonDB)
Operon starting at b1684
  - sufA (b1684), iron-sulfur cluster insertion protein SufA: site AACAGCATGTT and AACATGCTTTT, experimental (RegulonDB)
  - sufD (b1681), Fe-S cluster scaffold complex subunit SufD: experimental (RegulonDB)
  - sufC (b1682), Fe-S cluster scaffold complex subunit SufC: experimental (RegulonDB)
  - sufS (b1680), L-cysteine desulfurase: experimental (RegulonDB)
  - sufB (b1683), Fe-S cluster scaffold complex subunit SufB: experimental (RegulonDB)
  - sufE (b1679), sulfur carrier protein SufE: experimental (RegulonDB)
Operon starting at b2725
  - hycB (b2724), hydrogenase 3: experimental (RegulonDB)
  - hycA (b2725), regulator of the transcriptional regulator FhlA: site AAATTCATCTT, experimental (RegulonDB)
  - hycE (b2721), hydrogenase 3 large subunit: experimental (RegulonDB)
  - hycH (b2718), formate hydrogenlyase assembly protein: experimental (RegulonDB)
  - hycG (b2719), hydrogenase 3: experimental (RegulonDB)
  - hycF (b2720), hydrogenase 3: experimental (RegulonDB)
  - hycI (b2717), hydrogenase 3 maturation protease: experimental (RegulonDB)
  - hycD (b2722), hydrogenase 3 membrane subunit HycD: experimental (RegulonDB)
  - hycC (b2723), hydrogenase 3 membrane subunit HycC: experimental (RegulonDB)
Operon starting at b1719
  - pheM (b1715), pheST-ihfA operon leader peptide: experimental (RegulonDB)
  - infC (b1718), translation initiation factor IF-3: experimental (RegulonDB)
  - pheS (b1714), phenylalanine--tRNA ligase: experimental (RegulonDB)
  - rplT (b1716), 50S ribosomal subunit protein L20: experimental (RegulonDB)
  - thrS (b1719), threonine--tRNA ligase: site GAAACCATCTA, experimental (RegulonDB)
  - pheT (b1713), phenylalanine--tRNA ligase subunit beta: experimental (RegulonDB)
  - rpmI (b1717), 50S ribosomal subunit protein L35: experimental (RegulonDB)
  - ihfA (b1712), integration host factor subunit alpha: experimental (RegulonDB)
- bdcA (b4249), c-di-GMP-binding biofilm dispersal mediator protein: site AACATGCATTA, experimental (RegulonDB)
- sodB (b1656), superoxide dismutase (Fe): site AAGTTCATCTT, experimental (RegulonDB)
- feaB (b1385), phenylacetaldehyde dehydrogenase: site AAATGTATTTT, experimental (RegulonDB)
- grxD (b1654), glutaredoxin 4: site AATAACATTTT, experimental (RegulonDB)
- feaR (b1384), DNA-binding transcriptional activator FeaR: site AAATGTATTTT, experimental (RegulonDB)
Operon starting at b2560
  - tadA (b2559), tRNA adenosine(34) deaminase: experimental (RegulonDB)
  - pgpC (b2560), phosphatidylglycerophosphatase C: site TGTTCCATCTA, experimental (RegulonDB)
Operon starting at b1922
  - tcyJ (b1920), cystine ABC transporter periplasmic binding protein: experimental (RegulonDB)
  - fliZ (b1921), DNA-binding transcriptional regulator FliZ: experimental (RegulonDB)
  - fliA (b1922), RNA polymerase sigma factor FliA: site ATATGAGTTAT and AAATTGCAATT, experimental (RegulonDB)
- waaH (b3615), UDP-glucuronate:LPS(HepIII) glycosyltransferase: site TTTTACATATT, experimental (RegulonDB)
- dkgB (b0207), methylglyoxal reductase DkgB: site CTCTGCATTTT and AGAGGCATATT, experimental (RegulonDB)
- lrp (b0889), DNA-binding transcriptional dual regulator Lrp: site AATACCATGTT, experimental (RegulonDB)
- norR (b2709), DNA-binding transcriptional dual regulator NorR: site AAACTCATCTT, experimental (RegulonDB)
- dsdC (b2364), DNA-binding transcriptional dual regulator DsdC: site AGATGTAAATC, experimental (RegulonDB)
- ytfE (b4209): site GATGTATTTTAAATGCATC, experimental (RegulonDB)
- ndh (b1109), NADH:quinone oxidoreductase II: site AAGAACATTTT, experimental (RegulonDB)
- mhpT (b0353), 3-hydroxyphenylpropionate/3-hydroxycinnamate:H(+) symporter: site ACGTGCATTTT, experimental (RegulonDB)
- tsgA (b3364), putative transporter TsgA: site AAAATGCAATT, experimental (RegulonDB)
- bamE (b2617), outer membrane protein assembly factor BamE: site ATCGGCATATT, experimental (RegulonDB)
- ydbD (b1407), DUF2773 domain-containing protein YdbD: site AAGATGCATTT, experimental (RegulonDB)
- mepH (b1655), peptidoglycan endopeptidase/peptidoglycan L,D-carboxypeptidase MepH: site TGCTGCATTTT, experimental (RegulonDB)
- ygbA (b2732), protein YgbA: site AAGATGTATTT and GATGTATTTATATTACATC and AACAGCATCTT, experimental (RegulonDB)
- yeaE (b1781), methylglyoxal reductase YeaE: site AAGATGCATTA, experimental (RegulonDB)

Regulon: nsrR regulon
Regulator gene: b4178, DNA-binding transcriptional regulator NsrR
